Pathway figure: General principle of the HSV-TK suicide gene system
Paper: Alpha-Herpesvirus Thymidine Kinase Genes Mediate Viral Virulence and Are Potential Therapeutic Targets. Ying Xie, et al. Front Microbiol. 2019;10:941. PMC6517553, Figure 3
Candidate Homo sapiens genes, from OCR of the figure and alias matching: TNF, FADD, FAS, ATM

Caption: General principle of the HSV-TK suicide gene system. (A) The HSV-TK/prodrug system induced cytotoxicity and apoptosis in tumor cell. (I) The HSV-1 TK gene coding for thymidine kinase is delivered to the target cell. The expression of HSV-1 thymidine kinase and cellular kinases allows a prodrug (GCV) to be activated as the toxic drug (GCV-TP) in the cell and damage the DNA of the target cell. (II) Gene therapy induces endogenous apoptosis by activating p53 signaling pathway in the target cell. (III) Gene therapy induces exogenous apoptosis. (B) The bystander effect induces the death of adjacent cells.
